Relations of Homo sapiens MAGEB4 in Comparative Toxicogenomics Database, through Pathway Commons
This database curates links between chemicals and genes. Its gene-to-gene pairs are inferred by rule, often only because both genes are linked to the same chemical, so the cited papers may not show a direct effect.

MAGEB4 is affected by CGP 52608 [PMID 28238834]; Mercury [PMID 16823088]; aflatoxin B1 [PMID 27153756]; benzo[a]pyrene [PMID 22316170, 27901495]; paracetamol [PMID 26690555, 33387578].
MAGEB4 is in a complex with RORA.